MNXR111780: choline oxidase

Reaction: H(+) + glycine betaine + 2 H2O2 = 2 O2 + choline + H2O
Mass and charge balanced.
EC numbers: 1.1.3.17 (choline oxidase)

The same reaction in each source database:
- KEGG R08212 (choline oxidase): Choline + 2 Oxygen + H2O <=> Betaine + 2 Hydrogen peroxide
- MetaCyc RXN-13178: choline + 2 dioxygen + H2O => glycine betaine + 2 hydrogen peroxide + H+
- Rhea 11536: choline + 2 O2 + H2O = glycine betaine + 2 H2O2 + H(+)
- ModelSEED rxn11744 (choline oxidase; R08212): H2O + 2 O2 + Choline = 2 H2O2 + H+ + BET
- VMH CHOLOXi: 2 O2 + Water + Choline => h + 2 Hydrogen peroxide + glycine betaine
